pentalenene synthase
Rhea reaction RHEA:18081

Enzyme classification: EC 4.2.3.7, pentalenene synthase
Equation: (2E,6E)-farnesyl diphosphate = pentalenene + diphosphate
Left side:
- (2E,6E)-farnesyl diphosphate [2-trans,6-trans-farnesyl diphosphate(3−)]: CHEBI:175763; formula C15H25O7P2, charge -3; SMILES CC(C)=CCC/C(C)=C/CC/C(C)=C/COP(=O)([O-])OP(=O)([O-])[O-]
Right side:
- pentalenene: CHEBI:17251; formula C15H24, charge 0; SMILES CC1=C[C@@H]2CC(C)(C)C[C@@]23[C@H](C)CC[C@@H]13
- diphosphate [diphosphate(3−)]: CHEBI:33019; formula HO7P2, charge -3; SMILES O=P([O-])([O-])OP(=O)([O-])O
Reaction SMILES (left to right): CC(C)=CCC/C(C)=C/CC/C(C)=C/COP(=O)([O-])OP(=O)([O-])[O-]>>[H][C@@]12CC[C@@H](C)[C@@]13CC(C)(C)C[C@@]3([H])C=C2C.O=P([O-])([O-])OP(=O)([O-])O
Status: approved, chemically balanced.
Gene Ontology function: GO:0050467 pentalenene synthase activity
Cross-references: M-CSA M0089; MetaCyc PENTALENENE-SYNTHASE-RXN; KEGG R02305

Enzymes curated in Swiss-Prot (4 proteins, 4 organisms):
- Postia placenta (strain ATCC 44394 / Madison 698-R) (Brown rot fungus) (Poria monticola): STS-14, Sesquiterpene synthase 14 (A0A348B788; physiological direction left-to-right; experimental; PMID:30105900)
- Streptomyces avermitilis (strain ATCC 31267 / DSM 46492 / JCM 5070 / NBRC 14893 / NCIMB 12804 / NRRL 8165 / MA-4680): ptlA, Pentalenene synthase (Q82IY4; experimental; PMID:16681390)
- Streptomyces exfoliatus (Streptomyces hydrogenans): penA, Pentalenene synthase (Q55012; experimental; PMID:12083921)
- Streptomyces arenae: pntA, Pentalenene synthase (E3VWJ0)

Literature: PMID:16669687, PMID:1678531, PMID:12083921, PMID:9295272, PMID:16681390, PMID:22738258
